Possible mechanisms by which central Ang II facilitates the micturition reflex
Angiotensin II, a stress‐related neuropeptide in the CNS, facilitates micturition reflex in rats. Shogo Shimizu, et al. Br J Pharmacol. 2018 Sep;175(18):3727-3737. PMC6109218, Figure 10

Possible mechanisms by which central Ang II facilitates the micturition reflex. (1) Central Ang II stimulates AT1 receptor downstream signalling pathway (AT1 receptor/PLC/PKC/NOX/superoxide anion). (2) Central Ang II inhibits GABA neuron activity. (3) Inhibition of GABA neuron activity induces stimulation of the micturition reflex.

Automatic matches of the figure's words to Homo sapiens gene names (unchecked): PLCD3, PRKCQ, PRKCI, PLCB2, PLCB1, PLCE1, PLCG2, PRKCZ, PLCZ1, PRKCH, PRKCE, PLCD4, PLCG1, PRKCB, PRKCD, PRKCG, PLCB3, PRKD3, PRKCA, PLCB4, PLCD1
